MNXR194689: reaction in the MetaNetX namespace

Reaction: S-adenosyl-L-homocysteine (MNXM1102167) + soppiline B (MNXM1128780) + 12 CO2 (MNXM13) + 12 NADP(+) (MNXM5) + 12 CoA (MNXM727276) + 8 H2O (WATER) = acetyl-CoA (MNXM1104266) + 11 malonyl-CoA (MNXM1106093) + S-adenosyl-L-methionine (MNXM1363767) + 22 H(+) (MNXM1) + 12 NADPH (MNXM738702)
Mass and charge balanced.
Compounds:
- S-adenosyl-L-homocysteine (MNXM1102167; chebi:57856), C14H20N6O5S, charge 0, SMILES NC1=NC=NC2=C1N=CN2[C@@H]1O[C@H](CSCC[C@H]([NH3+])C(=O)[O-])[C@@H](O)[C@H]1O
- soppiline B (MNXM1128780; chebi:167549), C24H34O2, charge 0, SMILES C/C=C(\C)CCCCCCC/C=C\C=C\C=C/CC1=CC(O)=CC(O)=C1
- CO2 (MNXM13; chebi:16526), CO2, charge 0, SMILES O=C=O
- NADP(+) (MNXM5; chebi:58349), C21H25N7O17P3, charge -3, SMILES NC(=O)C1=CC=C[N+]([C@@H]2O[C@H](COP(=O)([O-])OP(=O)([O-])OC[C@H]3O[C@@H](N4C=NC5=C4N=CN=C5N)[C@H](OP(=O)([O-])[O-])[C@@H]3O)[C@@H](O)[C@H]2O)=C1
- CoA (MNXM727276; chebi:57287), C21H32N7O16P3S, charge -4, SMILES CC(C)(COP(=O)([O-])OP(=O)([O-])OC[C@H]1O[C@@H](N2C=NC3=C2N=CN=C3N)[C@H](O)[C@@H]1OP(=O)([O-])[O-])[C@@H](O)C(=O)NCCC(=O)NCCS
- H2O (WATER; mnx:WATER), H2O, charge 0, SMILES [H]O[H]
- acetyl-CoA (MNXM1104266; chebi:57288), C23H34N7O17P3S, charge -4, SMILES CC(=O)SCCNC(=O)CCNC(=O)[C@H](O)C(C)(C)COP(=O)([O-])OP(=O)([O-])OC[C@H]1O[C@@H](N2C=NC3=C2N=CN=C3N)[C@H](O)[C@@H]1OP(=O)([O-])[O-]
- malonyl-CoA (MNXM1106093; chebi:57384), C24H33N7O19P3S, charge -5, SMILES CC(C)(COP(=O)([O-])OP(=O)([O-])OC[C@H]1O[C@@H](N2C=NC3=C2N=CN=C3N)[C@H](O)[C@@H]1OP(=O)([O-])[O-])[C@@H](O)C(=O)NCCC(=O)NCCSC(=O)CC(=O)[O-]
- S-adenosyl-L-methionine (MNXM1363767; chebi:59789), C15H23N6O5S, charge 1, SMILES C[S+](CC[C@H]([NH3+])C(=O)[O-])C[C@H]1O[C@@H](N2C=NC3=C2N=CN=C3N)[C@H](O)[C@@H]1O
- H(+) (MNXM1; mnx:PROTON), H, charge 1, SMILES [H+]
- NADPH (MNXM738702; chebi:57783), C21H26N7O17P3, charge -4, SMILES NC(=O)C1=CN([C@@H]2O[C@H](COP(=O)([O-])OP(=O)([O-])OC[C@H]3O[C@@H](N4C=NC5=C4N=CN=C5N)[C@H](OP(=O)([O-])[O-])[C@@H]3O)[C@@H](O)[C@H]2O)C=CC1

The same reaction in each source database:
- Rhea 66940: 11 malonyl-CoA + acetyl-CoA + S-adenosyl-L-methionine + 12 NADPH + 22 H(+) = soppiline B + S-adenosyl-L-homocysteine + 12 CO2 + 12 NADP(+) + 12 CoA + 8 H2O
